Pathway: pyridoxal 5'-phosphate biosynthesis
Organism: Staphylococcus aureus (strain MW2)

Class: Cofactor biosynthesis

Member: Pyridoxal 5'-phosphate synthase subunit PdxS, gene pdxS (MW0474), UniProt P60799, EC 4.3.3.6
  aldehydo-D-ribose 5-phosphate + D-glyceraldehyde 3-phosphate + L-glutamine = pyridoxal 5'-phosphate + L-glutamate + phosphate + 3 H2O + H(+) [RHEA:31507]
  Function: Catalyzes the formation of pyridoxal 5'-phosphate from ribose 5-phosphate (RBP), glyceraldehyde 3-phosphate (G3P) and ammonia. The ammonia is provided by the PdxT subunit. Can also use ribulose 5-phosphate and dihydroxyacetone phosphate as substrates, resulting from enzyme-catalyzed isomerization of RBP and G3P, respectively.
  Evidence for the pathway: by sequence model
Member: Pyridoxal 5'-phosphate synthase subunit PdxT, gene pdxT (MW0475), UniProt Q7A1R6, EC 4.3.3.6, 3.5.1.2
  aldehydo-D-ribose 5-phosphate + D-glyceraldehyde 3-phosphate + L-glutamine = pyridoxal 5'-phosphate + L-glutamate + phosphate + 3 H2O + H(+) [RHEA:31507]
  L-glutamine + H2O = L-glutamate + NH4(+) [RHEA:15889]
  Function: Catalyzes the hydrolysis of glutamine to glutamate and ammonia as part of the biosynthesis of pyridoxal 5'-phosphate. The resulting ammonia molecule is channeled to the active site of PdxS.
  Evidence for the pathway: by sequence model
